A mathematical model

Compartments: compartment (size 1) CL:0000000

Species
- HSP: initial 52.06; NCIT:C16672
- HSF: initial 0.001363
- S: initial 8.122e-08; NCIT:C17021
- HSP_HSF: initial 0.01429; NCIT:C16672
- HSP_S: initial 0.0005268; NCIT:C16672
- HSF_3: initial 9.082e-06
- HSE: initial 3.996e-06
- HSE_HSF_3: initial 4.484e-09
- P: initial 1297; NCIT:C17021
- mRNA: initial 0.0004946; NCIT:C16672; NCIT:C813

Reactions
1. HSF_Inactivation (dissociation): HSP + HSF_3 => 2 HSF + HSP_HSF
   rate = compartment * I3 * HSP * HSF_3
2. HSP_S_Association: HSP + S => HSP_S
   rate = compartment * k1 * HSP * S
3. HSP_S_Dissociation: HSP_S => HSP + S
   rate = compartment * I1 * HSP_S
4. HSP_HSF_Association: HSF + HSP => HSP_HSF
   rate = compartment * k2 * HSF * HSP
5. HSP_HSF_Dissociation: HSP_HSF => HSP + HSF
   rate = compartment * I2 * HSP_HSF
6. HSP_Degradation (degradation): HSP => (nothing)
   rate = compartment * k9 * HSP
7. HSP_S_Protein_Refolding: HSP_S => HSP + P
   rate = compartment * k10 * HSP_S
   NCIT:C17568
8. HSP_Translation (translation): (nothing) => HSP
   modifier: mRNA (raises the rate)
   rate = compartment * Function_for_HSP_Translation(k4, mRNA)
9. HSP_Production_Constitutive (translation): (nothing) => HSP
   rate = compartment * Constant_flux__irreversible(k6)
10. HSF_Activation: 3 HSF => HSF_3
   rate = compartment * Function_for_HSF_Activation(k3, HSF)
   NCIT:C64382
11. P_Proteins_Denaturation: P => S
   rate = compartment * k_11_T * P
   GO:0030164
12. HSE_HSF_3_Association: HSE + HSF_3 => HSE_HSF_3
   rate = compartment * k7 * HSE * HSF_3
13. HSE_HSF_3_Dissociation: HSE_HSF_3 => HSE + HSF_3
   rate = compartment * I_7_T * HSE_HSF_3
14. mRNA_Transcription (transcription): (nothing) => mRNA
   modifier: HSE_HSF_3 (raises the rate)
   rate = compartment * Function_for_mRNA_Transcription(k_8_T, HSE_HSF_3)
15. mRNA_Degradation (degradation): mRNA => (nothing)
   rate = compartment * k5 * mRNA

Rules and equations
- I_7_T = ModelValue_13
- k_8_T = ModelValue_19 * (1 - 1 / (1 + exp((-ModelValue_20) * (T - ModelValue_21))))
- V_den_T = 1 - (1 + ((T - T_0) / (T_05 - T_0))^ModelValue_27)^(-1)
- k_11_T = ModelValue_23 * V_den_T / (1 - V_den_T)
- HSF_3_tot = HSF_3 + HSE_HSF_3

Functions
- Constant_flux__irreversible(v) = v
- Function_for_HSP_Translation(k4, mRNA) = k4 * mRNA
- Function_for_mRNA_Transcription(k_8_T, HSE_HSF_3) = k_8_T * HSE_HSF_3
- Function_for_HSF_Activation(k3, HSF) = k3 * HSF^3

Parameters
k1 = 12.6; I1 = 0.003028; k2 = 0.218; I2 = 1.162; k3 = 446500; I3 = 2.392; k4 = 18.85; k5 = 0.0008709; k6 = 0.08899; k7 = 5892; I_7_37 = 47.68; I_7_41 = 1.233
I_7_42 = 0.6628; I_7_43 = 0.01639; I_7_44 = 50.01; I_7_45 = 84.27; k_8_max = 96.07; R_k_8 = 15.93; T_k_8 = 42.89; k9 = 0.001888; k10 = 0.09813; T_0 = 35.81; T_05 = 47.13; n_V = 6.522
P_tot = 1297; HSF_tot = 0.01568; HSE_tot = 4e-06; T = 42; ModelValue_13 (Initial for I_7_42) = 0.6628; ModelValue_20 (Initial for R_k_8) = 15.93; ModelValue_21 (Initial for T_k_8) = 42.89; ModelValue_23 (Initial for k10) = 0.09813; ModelValue_19 (Initial for k_8_max) = 96.07; ModelValue_27 (Initial for n_V) = 6.522

Initial assignments
- ModelValue_13 = I_7_42
- ModelValue_20 = R_k_8
- ModelValue_21 = T_k_8
- ModelValue_23 = k10
- ModelValue_19 = k_8_max
- ModelValue_27 = n_V

This is Dudziuk2019 - Biologically sound formal model of Hsp70 heat induction (BioModels BIOMD0000000843).

Publication: PMID 31181241
Annotated as: NCIT:C17888

This is a mathematical model of Hsp70 induction. To model heat shock effects, the model incorporates temperature dependencies in transcirption to Hsp70 mRNA and in dissociation of transcriptional complexes, in addition to a formal expression relating temperature to protein denaturation.